Translesion synthesis by REV1

Organism: Homo sapiens
Source: Reactome R-HSA-110312; GO: error-prone translesion synthesis (GO:0042276)

Parent pathway: Translesion synthesis by Y family DNA polymerases bypasses lesions on DNA template

REV1 (hREV1) encodes a template-dependent dCMP transferase that can insert a C residue opposite an abasic site (Lin et al. 1999, Gibbs et al. 2000). Interaction with monoubiquitinated PCNA at a DNA damage site enhances REV1-mediated translesion synthesis (TLS) (Garg and Burgers 2005, Wood et al. 2007). After REV1 incorporates dCMP opposite to the apurinic/apyrimidinic (AP) template site, TLS is continued by the DNA polymerase zeta complex (POLZ). POLZ consists of the catalytic subunit REV3L and the accessory subunit MAD2L2 (REV7). MAD2L2 binds REV1, thus recruiting POLZ to DNA damage site (Hara et al. 2010, Kikuchi et al. 2010, Xie et al. 1012). POLZ is error-prone and contributes to TLS-related mutagenesis (Shachar et al. 2009, Lee et al. 2014). POLZ has a low processivity and dissociates from the DNA template after incorporating less than 30 nucleotides (Nelson et al. 1996, Lee et al. 2014).
PMID: 20164194, 22859296, 23143872, 17517887, 16344468, 19153606, 8658138, 10536157, 24449906, 10760286

Steps in order:

Step 1. REV1 binds AP-dsDNA
REV1 is a deoxycytidyl transferase that belongs to the DNA polymerase type-Y family. REV1 was cloned as the human homolog of yeast REV1. Similar to its yeast counterpart, REV1 binds damaged DNA, with the preferred substrate being DNA with an AP (abasic - apurinic/apyrimidinic) site. The mechanism for DNA damage recognition has not been elucidated (Lin et al. 1999, Gibbs et al. 2000). Besides DNA binding, REV1 has a ubiquitin binding motif in its C-terminal domain that interacts with monoubiquitinated PCNA, which enhances REV1-mediated translesion synthesis (Garg and Burgers 2005, Wood et al. 2007).
Reaction: MonoUb:K164-PCNA:RPA:RFC:AP-DNA Template + REV1 => REV1:MonoUb:K164-PCNA:RPA:RFC:AP-DNA Template
Takes place in: nucleoplasm
Where:
  MonoUb:K164-PCNA:RPA:RFC:AP-DNA Template = complex of AP-DNA Template, MonoUb:K164-PCNA:RPA:RFC
  MonoUb:K164-PCNA:RPA:RFC = complex of RPA heterotrimer, RFC Heteropentamer, MonoUb:K164-PCNA homotrimer
  RPA heterotrimer = complex of RPA2, RPA1, RPA3
  RFC Heteropentamer = complex of RFC3, RFC1, RFC5, RFC2, RFC4
  MonoUb:K164-PCNA homotrimer = complex of 2 PCNA, MonoUb:K164-PCNA
  MonoUb:K164-PCNA = complex of MonoUb-K164-PCNA, Ubiquitin
  MonoUb-K164-PCNA: with ubiquitinylated lysine at 164
  Ubiquitin = any of RPS27A(1-76), UBA52(1-76), UBB(1-76), UBB(77-152), UBB(153-228), UBC(1-76), UBC(77-152), UBC(153-228), UBC(229-304), UBC(305-380), UBC(381-456), UBC(457-532), UBC(533-608), UBC(609-684)
  REV1:MonoUb:K164-PCNA:RPA:RFC:AP-DNA Template = complex of MonoUb:K164-PCNA:RPA:RFC:AP-DNA Template, REV1
PMID: 17517887, 16344468, 10536157, 10760286
Follows, from another pathway: RAD18:UBE2B or RBX1:CUL4:DDB1:DTL monoubiquitinates PCNA (in Recognition of DNA damage by PCNA-containing replication complex)
Followed by: step 2

Step 2. REV1 inserts dCMP opposite to AP sites in DNA
REV1 acts as a deoxycytidyl transferase to incorporate a single dCMP opposite a damaged DNA residue. REV1 most efficiently incorporates dCMP opposite apurinic/apyrimidinic (AP, abasic) sites. REV1 enables DNA damage bypass without repair of damaged DNA bases, but its low fidelity results in a mutagenic effect (Nelson et al. 1996, Lin et al. 1999, Gibbs et al. 2000, Zhang et al. 2002).
Reaction: REV1:MonoUb:K164-PCNA:RPA:RFC:AP-DNA Template + dCTP => REV1:lesioned DNA template with misinserted bases
Takes place in: nucleoplasm
Catalysed by: REV1:MonoUb:K164-PCNA:RPA:RFC:AP-DNA Template, deoxycytidyl transferase activity (active unit: REV1)
Where:
  REV1:lesioned DNA template with misinserted bases = complex of MonoUb:K164-PCNA:RPA:RFC:(AP:Cyt)-dsDNA, REV1
  MonoUb:K164-PCNA:RPA:RFC:(AP:Cyt)-dsDNA = complex of (AP:Cyt)-DNA Template, MonoUb:K164-PCNA:RPA:RFC
PMID: 11917024, 8751446, 10536157, 10760286
Followed by: step 4

Step 3. Formation of Pol zeta complex
REV3L (hREV3), the catalytic subunit of DNA polymerase zeta (POLZ) belonging to B family of DNA polymerases, binds the adapter protein MAD2L2 (hREV7) to form a functional POLZ complex (Murakamo et al. 2000, Murakamo et al. 2001, Hara et al. 2010).
Reaction: REV3L + MAD2L2 => POLZ
Takes place in: nucleoplasm
Where:
  POLZ = complex of REV3L, MAD2L2
PMID: 11485998, 20164194, 10660610
Followed by: step 4

Step 4. REV1 recruits POLZ to (AP:Cyt)-DNA Template
REV1, bound to the replication complex, recruits DNA polymerase zeta (POLZ, REV3L:MAD2L2) to the damaged DNA template. REV3L does not bind REV1 directly. Instead, REV3L binding to MAD2L2 (REV7) during the formation of POLZ complex causes a conformational change in MAD2L2 that allows the C-terminal domain of MAD2L2 to bind the C-terminus of REV1 (Nelson et al. 1996, Hara et al. 2010, Kikuchi et al. 2012, Xie et al. 2012)
Reaction: REV1:lesioned DNA template with misinserted bases + POLZ => POLZ:REV1:MonoUb:K164-PCNA:RPA:RFC:(AP:Cyt)-DNA Template
Takes place in: nucleoplasm
Where:
  POLZ:REV1:MonoUb:K164-PCNA:RPA:RFC:(AP:Cyt)-DNA Template = complex of REV1:lesioned DNA template with misinserted bases, POLZ
PMID: 20164194, 22859296, 23143872, 8751446
Followed by: step 5

Step 5. POLZ extends translesion synthesis
After REV1 inserts a nucleotide directly opposite the template lesion, translesion synthesis (TLS) is continued by DNA polymerase zeta (POLZ), a complex of REV3L and MAD2L2 (REV3 and REV7 in yeast) (Nelson et al. 1996a, Neal et al. 2010). POLZ is a poorly processive enzyme in both yeast and humans and usually incorporates less than 30 nucleotides before it dissociates from the template. In human cells, the processivity of POLZ is increased in the presence of DNA polymerase delta (POLD) subunits POLD2 and POLD3, which act as accessory subunits for POLZ (Nelson et al. 1996b, Lee et al. 2014). POLZ is error-prone, especially in the context of TLS across AP (apurinic/apyrimidinic) sites, resulting in incorporation of mispaired dNTPs, which contributes to TLS-related mutagenesis (Shachar et al. 2009, Lee et al. 2014).
Reaction: POLZ:REV1:MonoUb:K164-PCNA:RPA:RFC:(AP:Cyt)-DNA Template + 10 dNTP => 10 PPi + REV1:MonoUb:K164-PCNA:RPA:RFC:(AP:Cyt-mispairedPolydNMP)-DNA Template + POLZ
Takes place in: nucleoplasm
Catalysed by: POLZ:REV1:MonoUb:K164-PCNA:RPA:RFC:(AP:Cyt)-DNA Template, DNA-directed DNA polymerase activity (active unit: POLZ) (EC 2.7.7.7)
Where:
  dNTP = 2'-deoxyribonucleoside triphosphate
  REV1:MonoUb:K164-PCNA:RPA:RFC:(AP:Cyt-mispairedPolydNMP)-DNA Template = complex of (AP:Cyt-mispaireddNMPs)-DNA Template, MonoUb:K164-PCNA:RPA:RFC, REV1
PMID: 21143968, 8751446, 19153606, 8658138, 24449906
Leads on, in another pathway, to: TRIM25 binds monoUb:164-PCNA (in Termination of translesion DNA synthesis); Termination of translesion DNA synthesis

Participating genes (16): MAD2L2, PCNA, REV1, REV3L, RFC1, RFC2, RFC3, RFC4, RFC5, RPA1, RPA2, RPA3, RPS27A, UBA52, UBB, UBC